SynGO synapse annotation of Slitrk1
Organism: Rattus norvegicus
Type: Gene Ontology causal activity model
Rationale: SLITRK1 was enriched in PSD fractions up to PSDIII, which is highly detergent-resistant.. Experimental description: Figure legend Fig. 1. Expression patterns of Slitrk proteins in rat brains.

Annotated activities:
1. activity of Slitrk1 [PMID 23345436]
   occurs in: postsynaptic density membrane (part of brain) [PMID 23345436]

Gene products: Slitrk1